Mir294 (MGI:MGI:3711327)
GO-CAM causal activity model. Organism: Mus musculus.

Annotated activities:
- Mir294 has mRNA binding [PMID 20975942]
- Mir294 acts causally upstream of or within negative regulation of apoptotic process [PMID 21573140]
- Mir294 acts causally upstream of or within regulation of gene expression [PMID 21573140]
- Mir294 acts causally upstream of or within cellular response to leukemia inhibitory factor [PMID 20439489]
- Mir294 acts causally upstream of or within regulation of stem cell population maintenance [PMID 20975942]